Equation: hydroxyatrazine + H2O + H(+) = N-isopropylammelide + ethylamine
Left side:
- hydroxyatrazine [4-ethylamino-6-isopropylamino-1,3,5-triazin-2-ol]: CHEBI:18316; formula C8H15N5O, charge 0; SMILES CCNc1nc(O)nc(NC(C)C)n1
- H2O [water]: CHEBI:15377; formula H2O, charge 0; SMILES O
- H(+) [hydron]: CHEBI:15378; formula H, charge 1; SMILES [H+]
Right side:
- N-isopropylammelide: CHEBI:17247; formula C6H10N4O2, charge 0; SMILES CC(C)Nc1nc(O)nc(O)n1
- ethylamine [ethylaminium]: CHEBI:566789; formula C2H8N, charge 1; SMILES CC[NH3+]
Reaction SMILES (left to right): CCNC1=NC(O)=NC(NC(C)C)=N1.[H]O[H].[H+]>>CC(C)NC1=NC(O)=NC(O)=N1.CC[NH3+]
Status: approved, chemically balanced.

Enzymes curated in Swiss-Prot (1 proteins, 1 organisms):
- Pseudomonas sp. (strain ADP): atzB (P95442; experimental; PMID:17660279)

Literature: PMID:9055410, PMID:12450410, PMID:17660279

Enzyme classification: EC 3.5.4.43, hydroxydechloroatrazine ethylaminohydrolase
Gene Ontology function: GO:0018763 hydroxydechloroatrazine ethylaminohydrolase activity
Cross-references: MetaCyc R122-RXN; KEGG R05559
Rhea entry RHEA:23092.
